Organism: Homo sapiens
Source: OmniPath curated transcription factor targets

Targets, with the resources that list them (5):
- BRCA1 (BRCA1 DNA repair associated): CollecTRI, SIGNOR, TRRUST; PMID 20818429, 21681822, 23303449
- BRCA2 (BRCA2 DNA repair associated): CollecTRI, TRRUST; PMID 18765668
- CDH1 (cadherin 1): CollecTRI, SIGNOR; PMID 21681822
- CLDN7 (claudin 7): CollecTRI, SIGNOR, TRRUST; PMID 19277896
- KRT18 (keratin 18): CollecTRI, TRRUST; PMID 15831101

Transcription factor: CTBP1 (C-terminal binding protein 1)
